Organism: Arabidopsis thaliana
EC: 2.3.3.16
Copies in the complex: 2

## Reactions catalysed
Acetyl-CoA + Water + Oxalacetic acid => Citric acid + Coenzyme A
Oxalacetic acid + Water + Acetyl-CoA => Coenzyme A + Hydrogen Ion + Citric acid

Enzyme or complex: Citrate synthase, mitochondrial (Citrate synthase 4, mitochondrial, CSY4, UniProt P20115)